# RRM IMP/VICKZ
Organism: Homo sapiens
Source: UniProt family, family

Members (3):
IGF2BP1, IGF2BP2, IGF2BP3